# Nuclear factor of activated T-cells, cytoplasmic 3 (gene NFATC3, UniProt Q12968, HMDBP07840, locus 16q22.2); also called NF-AT4, NF-ATc3, NFATc3, NFATx, T-cell transcription factor NFAT4

Organism: Homo sapiens
Location: Nucleus; Cytoplasm
General function: Involved in sequence-specific DNA binding transcription factor activity
Specific function: Plays a role in the inducible expression of cytokine genes in T-cells, especially in the induction of the IL-2
Domains: TIG (PF01833), RHD (PF00554)

## Associated metabolites
Calcium

## Gene Ontology
Component: nucleus; intracellular membrane-bounded organelle; membrane-bounded organelle; organelle
Function: sequence-specific dna binding transcription factor activity
Process: biological regulation; regulation of transcription, dna-dependent; regulation of biological process; regulation of metabolic process; regulation of macromolecule metabolic process; regulation of gene expression; regulation of transcription

## References
PMID 15489334, PMID 19690332, PMID 10493829, PMID 10089876, PMID 7749981, PMID 7739550, PMID 9759864, PMID 9630228